Organism: Homo sapiens
Source: CollecTRI2
Regulator class: transcription cofactor
Content: signed links from curated resources and from text mining of abstracts (ExTRI2); counts in brackets are statements of an increase or a decrease

Activated targets (6):
- BMP1 (bone morphogenetic protein 1): ExTRI2; PMID 24099773
- ID1 (inhibitor of DNA binding 1): ExTRI2; PMID 24099773
- SOX1 (SRY-box transcription factor 1): ExTRI2; PMID 25446531
- HHEX (hematopoietically expressed homeobox): ExTRI2; PMID 25446531
- CCN2 (cellular communication network factor 2): ExTRI2 (2 up, 0 down); PMID 18481199
- CCND1 (cyclin D1): ExTRI2; PMID 26701208

Repressed targets (13):
- CDH1 (cadherin 1): ExTRI2; PMID 27297112
- CDKN1B (cyclin dependent kinase inhibitor 1B): ExTRI2, Pavlidis2021 (0 up, 7 down); PMID 19332113, 26701208, 34531000, 31396588
- GNRH1 (gonadotropin releasing hormone 1): ExTRI2 (0 up, 2 down); PMID 33772408, 19401468
- IFNG (interferon gamma): ExTRI2 (0 up, 3 down); PMID 24190972
- MMP9 (matrix metallopeptidase 9): ExTRI2; PMID 36801171
- MYF5 (myogenic factor 5): ExTRI2 (0 up, 3 down); PMID 35099008
- NFATC3 (nuclear factor of activated T cells 3): ExTRI2; PMID 25378483
- OTX2 (orthodenticle homeobox 2): ExTRI2; PMID 22761896, 19401468
- PAX2 (paired box 2): ExTRI2; PMID 14532124
- RUNX1 (RUNX family transcription factor 1): ExTRI2; PMID 19403666
- SMAD7 (SMAD family member 7): ExTRI2; PMID 24099773
- VIM (vimentin): ExTRI2; PMID 27297112
- WT1 (WT1 transcription factor): ExTRI2; PMID 16631587

Targets with no sign in the literature, given a negative sign by the database's default rules (4):
- RUNX2 (RUNX family transcription factor 2): ExTRI2; PMID 34422801
- LHX2 (LIM homeobox 2): ExTRI2; PMID 34422801
- CSN2 (casein beta): ExTRI2; PMID 8701089
- FEZF2 (FEZ family zinc finger 2): ExTRI2; PMID 37561632

Regulator: TLE4 (TLE family member 4, transcriptional corepressor)
